A biochemical reaction

Equation:
GDP-mannose + 1,4-beta-D-Mannan <=> GDP + 1,4-beta-D-Mannan

Compounds:
* GDP (C00035, C10H15N5O11P2)
* GDP-mannose (C00096, C16H25N5O16P2)
* 1,4-beta-D-Mannan (C02492, (C6H10O5)n)

Substrate-product pairs:
* GDP / GDP-mannose (RC00005)

Pathways:
* Fructose and mannose metabolism (map00051)
* Metabolic pathways (map01100)

This reaction is GDPmannose:mannan 1,4-beta-D-mannosyltransferase.
KEGG reaction R00890

Enzymes:
* (EC 2.4.1.-)

Comment:
* Same as: R06213
